Reaction: UDP (MNXM1102128) + 6-methoxypodophyllotoxin 7-glucoside (MNXM147866) + H(+) (MNXM1) = UDP-alpha-D-glucose (MNXM1364019) + 5-Methoxypodophyllotoxin (MNXM14987)
Mass and charge balanced.
Compounds:
- UDP (MNXM1102128; chebi:58223), C9H11N2O12P2, charge -3, SMILES O=C1C=CN([C@@H]2O[C@H](COP(=O)([O-])OP(=O)([O-])[O-])[C@@H](O)[C@H]2O)C(=O)N1
- 6-methoxypodophyllotoxin 7-glucoside (MNXM147866; metacycM:CPD-16747), C29H34O14, charge 0, SMILES COC1=CC([C@@H]2C3=CC4=C(OCO4)C(OC)=C3[C@@H](O[C@@H]3O[C@H](CO)[C@@H](O)[C@H](O)[C@H]3O)C3COC(=O)C32)=CC(OC)=C1OC
- H(+) (MNXM1; mnx:PROTON), H, charge 1, SMILES [H+]
- UDP-alpha-D-glucose (MNXM1364019; chebi:58885), C15H22N2O17P2, charge -2, SMILES O=C1C=CN([C@@H]2O[C@H](COP(=O)([O-])OP(=O)([O-])O[C@H]3O[C@H](CO)[C@@H](O)[C@H](O)[C@H]3O)[C@@H](O)[C@H]2O)C(=O)N1
- 5-Methoxypodophyllotoxin (MNXM14987; chebi:188507), C23H24O9, charge 0, SMILES COC1=CC([C@@H]2C3=C(C(OC)=C4OCOC4=C3)[C@H](O)[C@H]3COC(=O)[C@H]23)=CC(OC)=C1OC

The same reaction in each source database:
- MetaCyc: UDP-alpha-D-glucose + 6-methoxypodophyllotoxin => 6-methoxypodophyllotoxin 7-glucoside + UDP + H+
- ModelSEED: UDP-glucose + 6-methoxypodophyllotoxin = UDP + 6-methoxypodophyllotoxin 7-glucoside

Names: 6-methoxypodophyllotoxin glucosyltransferase
EC numbers: 2.4.1
Source identifiers: MetaCyc RXN-15492, ModelSEED rxn47285
MetaNetX MNXR143950
